KEGG global metabolic pathways for genes linked to community growth efficiency (CGE)
Reduced legacy precipitation decreases microbial community growth efficiency and alters soil organic carbon in a California grassland. Linnea K. Hernandez, et al. Microbiome. 2026;14(NA). PMC13188737, F4

KEGG global metabolic pathways for genes linked to community growth efficiency (CGE). a Pathways represented by genes positively associated with CGE, and b pathways represented by genes negatively associated with CGE. Associations were defined from partial least squares regression (PLSR) with CGE as the response variable and metatranscriptome gene transcript abundances as predictor variables (top 10%, VIP > 1.6). The direction of association was determined by the sign of the predictor variable coefficient. Colored boxes highlight KEGG pathways on the global metabolism map and labels show pathway names (red, nucleotide; tan, xenobiotics; purple, energy; blue, carbohydrate; green, lipid; orange, amino acid; and magenta, vitamin and cofactor metabolism). Pathway names indicate if genes represent primarily biosynthesis or degradation; otherwise, it is shown as “metabolism.” Pent., pentose; TCA, tricarboxylic acid
